A compound

Properties:
Formula: C20H21NO3. HCl
Exact mass: 359.1288
Mol weight: 359.8466

This compound is Dimefline hydrochloride.
KEGG compound C12717

Comment:
Same as: D01288

Cross-references:
CAS: 2740-04-7
PubChem: 583107
ChEBI: 31495
NIKKAJI: J310.934H
